Relations of Homo sapiens TAS2R42 in Comparative Toxicogenomics Database, through Pathway Commons

TAS2R42 is affected by aflatoxin B1 [PMID 27153756]; benzo[a]pyrene [PMID 27901495]; valproic acid [PMID 29154799].